# Insr (insulin receptor)

Organism: Rattus norvegicus
Source: PhosphoSitePlus regulatory sites

Modified sites with a known effect (1):
- T1188 phosphorylation: MTRDIYEtDYYRKGG | domain PK_Tyr_Ser-Thr | function: enzymatic activity, inhibited; phosphorylation | process: signaling pathway regulation | note: inhibits PDE3B activity, induces PKA activity, induces phosphorylation of perilipin, HSL, and ATGL, leads to insulin resistance | PMID 33411692

Protein type: EC 2.7.10.1; KINASE; Kinase, protein; Membrane protein, integral; Protein kinase, TK; Protein kinase, tyrosine (receptor)
UniProt: P15127
